Organism: Homo sapiens
Source: scConnect, family

Members (18):
1. HDAC1, HDAC10, HDAC11, HDAC2, HDAC3, HDAC4, HDAC5, HDAC6, HDAC7, HDAC8, HDAC9, SIRT1, SIRT2, SIRT3, SIRT4, SIRT5, SIRT6, SIRT7

Category: 3.5.1.- Histone deacetylases (HDACs)